# GNRHR2
Organism: Homo sapiens
Protein name: Putative gonadotropin-releasing hormone II receptor

Ligands in cell-cell communication lists:
1. GNRH1 (Progonadoliberin-1): listed by CellPhoneDB v5, HPMR (via LIANA), OmniPath ligrecextra, Pavlicev 2017; Signaling by Progonadoliberin; ligand-receptor
2. GNRH2 (Progonadoliberin-2): listed by CellPhoneDB v5, NicheNet v2, OmniPath ligrecextra, Pavlicev 2017; Signaling by Progonadoliberin; ligand-receptor; PMID 11889221